Reaction: 1D-myo-inositol hexakisphosphate (MNXM1364235) + H2O (WATER) = 1D-myo-inositol 1,2,4,5,6-pentakisphosphate (MNXM730292) + phosphate (MNXM9)
Mass and charge balanced.
Compounds:
- 1D-myo-inositol hexakisphosphate (MNXM1364235; chebi:58130), C6H6O24P6, charge -12, SMILES O=P([O-])([O-])O[C@H]1[C@H](OP(=O)([O-])[O-])[C@@H](OP(=O)([O-])[O-])[C@H](OP(=O)([O-])[O-])[C@@H](OP(=O)([O-])[O-])[C@H]1OP(=O)([O-])[O-]
- H2O (WATER; mnx:WATER), H2O, charge 0, SMILES [H]O[H]
- 1D-myo-inositol 1,2,4,5,6-pentakisphosphate (MNXM730292; chebi:57798), C6H7O21P5, charge -10, SMILES O=P([O-])([O-])O[C@@H]1[C@@H](OP(=O)([O-])[O-])[C@H](OP(=O)([O-])[O-])[C@@H](O)[C@@H](OP(=O)([O-])[O-])[C@H]1OP(=O)([O-])[O-]
- phosphate (MNXM9; chebi:43474), HO4P, charge -2, SMILES [H]OP(=O)([O-])[O-]

The same reaction in each source database:
- KEGG: Phytic acid + H2O <=> D-myo-Inositol 1,2,4,5,6-pentakisphosphate + Orthophosphate
- MetaCyc: phytate + H2O => D-myo-inositol (1,2,4,5,6)-pentakisphosphate + phosphate
- Rhea: 1D-myo-inositol hexakisphosphate + H2O = 1D-myo-inositol 1,2,4,5,6-pentakisphosphate + phosphate
- SABIO-RK: H2O + myo-Inositol hexakisphosphate = Phosphate + D-myo-Inositol 1,2,4,5,6-pentakisphosphate
- ModelSEED: H2O + Phytate = Phosphate + Inositol 1,2,4,5,6-pentakisphosphate

Names: myo-inositol-hexakisphosphate 3-phosphohydrolase; myo-Inositol-hexakisphosphate 3-phosphohydrolase; 1-phytase; 3-phytase; Myo-inositol-hexaphosphate 3-phosphohydrolase; Phytase; Phytate 3-phosphatase; R03371; phytate 1-phosphatase; phytate 6-phosphatase; RXN-10943.r; phytase; RXN0-1001.p; RXN0-1001.w; RXN0-1001; reac_1141; multiple inositol-polyphosphate phosphatase
EC numbers: 3.1.3.62 (multiple inositol-polyphosphate phosphatase); 3.1.3.8 (3-phytase)
Source identifiers: KEGG R03371, MetaCyc RXN-10943, MetaCyc RXN0-1001, Rhea 16989, SABIO-RK 3177, ModelSEED rxn02417, ModelSEED rxn21244, ModelSEED rxn25975, ModelSEED rxn28543, ModelSEED rxn30974
MetaNetX MNXR197718
